Automatic matches of the figure's words to Homo sapiens gene names (unchecked): HMOX1, FH, ADSL, MED12
Automatic matches of the figure's words to Mus musculus gene names (unchecked): Hmox1, fh, Adsl, Med12

Caption: Schematic of the highlighted metabolic alterations in leiomyomas of the FH and MED12 subtypes. All leiomyomas displayed reduced homocarnosine and haeme metabolite levels and subtype-specific alterations in lipids. (A) FH-deficient leiomyomas displayed dysregulation of TCA cycle, PPP, and the metabolism of amino acids and nucleotides. (B) MED12-mutated leiomyomas harboured alterations affecting retinol, ascorbate, amino acids, and dipeptides. ADSL=adenylosuccinate lyase; ASL=argininosuccinate lyase; BCAA=branched chain amino acid; BCKDC=branched-chain alpha-keto acid dehydrogenase complex; FH=fumarate hydratase; HMOX1=haeme oxygenase 1; MED12=mediator complex subunit 12; NRF2=nuclear factor (erythroid-derived 2)-like 2; PPP=pentose phosphate pathway; S-ado=N6-succinyladenosine; SAM=S-adenosylmethionine; TCA=tricaboxylic acid.
Paper: Global metabolomic profiling of uterine leiomyomas. Hanna-Riikka Heinonen, et al. Br J Cancer. 2017 Dec 5;117(12):1855-1864. PMC5729474, F4
Pathway figure: The highlighted metabolic alterations in leiomyomas of the FH and MED12 subtypes
